Organism: Mycobacterium tuberculosis (strain CDC 1551 / Oshkosh)

Member: UDP-glucose 4-epimerase, gene galE1 (MT3736), UniProt P9WN66, EC 5.1.3.2
  UDP-alpha-D-glucose = UDP-alpha-D-galactose [RHEA:22168]
  Cofactors: NAD(+)
  Function: Involved in the metabolism of galactose. Catalyzes the conversion of UDP-galactose (UDP-Gal) to UDP-glucose (UDP-Glc) through a mechanism involving the transient reduction of NAD (By similarity).
Member: Galactokinase, gene galK (MT0648), UniProt P9WN62, EC 2.7.1.6
  alpha-D-galactose + ATP = alpha-D-galactose 1-phosphate + ADP + H(+) [RHEA:13553]
  Location: Cytoplasm
  Evidence for the pathway: by sequence model

Pathway: galactose metabolism (carbohydrate metabolism) in Mycobacterium tuberculosis (strain CDC 1551 / Oshkosh).
